Reaction: urocanate = 4-imidazolone-5-propanoate
Not balanced or not checked.
Compounds:
- urocanate (MNXM1108291; chebi:27247), C6H5N2O2, charge -1, SMILES O=C([O-])C=CC1=CNC=N1
- 4-imidazolone-5-propanoate (MNXM1372142; chebi:77893), C6H7N2O3, charge -1, SMILES O=C([O-])CC[C-]1NC=[NH+]C1=O

The same reaction in each source database:
- BiGG: 4-Imidazolone-5-propanoate = Urocanate C6H5N2O2

Names: URCN 2

Source identifiers: BiGG URCN_2
MetaNetX MNXR163232
